MNXR174900: oligopeptide-transporting ATPase

Reaction: H(+) (MNXM1) [side 1] + muramyl dipeptide (MNXM40106) [side 1] + ADP (MNXM40333) [side 1] + phosphate (MNXM9) [side 1] = ATP (MNXM3) [side 1] + muramyl dipeptide (MNXM40106) [side 2] + H2O (WATER) [side 1]
Mass and charge balanced. Transport between compartments.
EC numbers: 3.6.3.23 (Transferred entry: 7.4.2.6)

The same reaction in each source database:
- ModelSEED rxn18587 (oligopeptide-transporting ATPase; 3.6.3.23-RXN.ce.metaexp.ACETYLMURAMYL-ALANYL-ISOGLUTAMINE_ACETYLMURAMYL-ALANYL-ISOGLUTAMINE; ATP phosphohydrolase (oligopeptide-importing); oligopeptide permease): H2O [inside] + ATP [inside] + D-alpha-glutamine, N2-(N-(N-acetylmuramoyl)-L-alanyl)- [outside] = ADP [inside] + Phosphate [inside] + H+ [inside] + D-alpha-glutamine, N2-(N-(N-acetylmuramoyl)-L-alanyl)- [inside]
